Curated chemical-gene interactions, Comparative Toxicogenomics Database
Organism: Gallus gallus

The compound results in increased activity of protein:
- CASP3, CASP9 (PMID 16829022)

Compound: methoxyacetic acid (MeSH C013598)
